A biochemical reaction

Equation:
Pelargonidin + UDP-glucose <=> Pelargonidin 3-O-glucoside + UDP

Compounds:
- UDP (C00015, C9H14N2O12P2)
- UDP-glucose (C00029, C15H24N2O17P2)
- Pelargonidin (C05904, C15H11O5)
- Pelargonidin 3-O-glucoside (C12137, C21H21O10)

Substrate-product pairs:
- UDP / UDP-glucose (RC00005)
- Pelargonidin / Pelargonidin 3-O-glucoside (RC00171)

Pathways:
- Anthocyanin biosynthesis (map00942)
- Metabolic pathways (map01100)
- Biosynthesis of secondary metabolites (map01110)

This reaction is UDP-glucose:anthocyanidin 3-O-D-glucosyltransferase.
KEGG reaction R06534

Enzymes:
- anthocyanidin 3-O-glucosyltransferase (EC 2.4.1.115)

Orthologs:
- anthocyanidin 3-O-glucosyltransferase (BZ1, K12930)

Comment:
- anthocyanidin 3-O-glucosyltransferase

Cross-references:
- RHEA: 61507
